# hh
Organism: Drosophila melanogaster
Protein name: Protein hedgehog

Receptors in cell-cell communication lists:
- boi: listed by FlyPhoneDB, FlyPhoneDB2; other; high rank; annotation
- dally (Division abnormally delayed protein): listed by FlyPhoneDB, FlyPhoneDB2; WNT signaling pathway; high rank; annotation; HEDGEHOG signaling pathway
- dlp: listed by FlyPhoneDB, FlyPhoneDB2; WNT signaling pathway; high rank; annotation; HEDGEHOG signaling pathway
- ihog (Interference hedgehog): listed by FlyPhoneDB, FlyPhoneDB2; other; high rank; annotation
- ptc (Protein patched): listed by FlyPhoneDB, FlyPhoneDB2; HEDGEHOG signaling pathway; high rank; annotation
- smo (Protein smoothened): listed by FlyPhoneDB, FlyPhoneDB2; HEDGEHOG signaling pathway; high rank; annotation
- PGRP-LC (Peptidoglycan-recognition protein LC): listed by FlyPhoneDB2; other; low rank; prediction
- Ptp99A (Tyrosine-protein phosphatase 99A): listed by FlyPhoneDB2; other; low rank; prediction
- uif: listed by FlyPhoneDB2; other; moderate rank; prediction